Target: PSG5
Organism: Homo sapiens
Identifier: Q15238
Protein name: Pregnancy-specific beta-1-glycoprotein 5

Regulation collected from pathway and interaction resources:
- KLF6 (Krueppel-like factor 6) induces transcription of PSG5 [ExTRI, TRRUST, DoRothEA confidence D; PMID 21799854, 23418492, 9083102]
- AR (Androgen receptor) regulates transcription of PSG5 [HTRIdb; PMID 20610535]
- KLF4 (Krueppel-like factor 4) induces transcription of PSG5 [ExTRI, NTNU.Curated; PMID 16563348]
- Binding partners, no direction known: PRPF40A [HPRD, SPIKE; PMID 15231748, 16713569]

Intercellular roles and location: extracellular, ligand, secreted